12 reactions in ModelSEED biochemistry, ordered through shared intermediates.

1. RXN-10654.c (rxn21008): 2 H+ + Malonyl-acyl-carrierprotein- + Cis-Delta5-dodecenoyl-ACPs <=> CO2 + ACP + 3-oxo-cis-D7-tetradecenoyl-ACPs. EC 2.3.1.41
2. RXN-10655.c (rxn21009): NADPH + 3-oxo-cis-D7-tetradecenoyl-ACPs <=> NADP + H+ + 3-hydroxy-cis-D7-tetraecenoyl-ACPs. EC 1.1.1.100
3. RXN-10656.c (rxn21010): 3-hydroxy-cis-D7-tetraecenoyl-ACPs <=> H2O + Trans-D3-cis-D7-tetradecenoyl-ACPs. EC 4.2.1.59
4. RXN-10657.c (rxn21011): NADPH + H+ + Trans-D3-cis-D7-tetradecenoyl-ACPs <=> NADP + Cis-Delta7-tetradecenoyl-ACPs. EC 1.3.1.10
5. RXN-10658.c (rxn21012): 2 H+ + Malonyl-acyl-carrierprotein- + Cis-Delta7-tetradecenoyl-ACPs <=> CO2 + ACP + 3-oxo-cis-D9-hexadecenoyl-ACPs. EC 2.3.1.41
6. RXN-10659.c (rxn21013): NADPH + 3-oxo-cis-D9-hexadecenoyl-ACPs <=> NADP + 3-hydroxy-cis-D9-hexaecenoyl-ACPs. EC 1.1.1.100
7. RXN-10660.c (rxn21014): 3-hydroxy-cis-D9-hexaecenoyl-ACPs <=> H2O + Trans-D3-cis-D9-hexadecenoyl-ACPs. EC 4.2.1.59
8. RXN-10661.c (rxn21015): NADPH + 3 H+ + Trans-D3-cis-D9-hexadecenoyl-ACPs <=> NADP + Palmitoleoyl-ACPs. EC 1.3.1.10
9. RXN-9550.c (rxn25653): H2O + Palmitoleoyl-ACPs <=> H+ + Palmitoleic acid + ACP. EC 3.1.2.14
10. unnamed reaction (rxn41055): H+ + 3-hydroxy-cis-D7-tetraecenoyl-ACPs <=> H2O + Trans-D2-cis-D7-tetradecenoyl-ACPs
11. unnamed reaction (rxn44401): NAD + Palmitoleoyl-ACPs <=> NADH + 3 H+ + Trans-D3-cis-D9-hexadecenoyl-ACPs
12. unnamed reaction (rxn47308): NAD + Cis-Delta7-tetradecenoyl-ACPs <=> NADH + Trans-D2-cis-D7-tetradecenoyl-ACPs

Name of this MetaCyc pathway: palmitoleate biosynthesis I (from (5Z)-dodec-5-enoate)
Classes: Palmitoleate Biosynthesis; Unsaturated Fatty Acid Biosynthesis; Fatty Acid Biosynthesis; Fatty Acid and Lipid Biosynthesis
Contained in: superpathway of unsaturated fatty acids biosynthesis (E. coli); superpathway of fatty acids biosynthesis (E. coli)